Phosphatidylethanolamine biosynthetic pathway (Human).
GO-CAM causal activity model. Organism: Homo sapiens.

Steps, upstream to downstream:
1. ethanolamine kinase activity, enabled by ETNK1 [direct assay: PMID 11044454]
   input: ethanolaminium(1+) (located in cytoplasm) [PMID 11044454]
   occurs in: cytoplasm [PMID 11044454]
   part of: phosphatidylethanolamine biosynthetic process [PMID 11044454]
   provides input for step 2 (PCYT2 ethanolamine-phosphate cytidylyltransferase activity) [direct assay: PMID 11044454]

2. ethanolamine-phosphate cytidylyltransferase activity, enabled by PCYT2 [mutant phenotype: PMID 31637422]
   occurs in: endoplasmic reticulum membrane
   part of: phosphatidylethanolamine biosynthetic process [PMID 31637422]
   provides input for step 3 (SELENOI ethanolaminephosphotransferase activity) [mutant phenotype: PMID 31637422]

3. ethanolaminephosphotransferase activity, enabled by SELENOI [mutant phenotype: PMID 28052917, PMID 29500230]
   occurs in: endoplasmic reticulum membrane [PMID 28052917]
   part of: phosphatidylethanolamine biosynthetic process [PMID 28052917, PMID 29500230]

4. ethanolamine transmembrane transporter activity, enabled by FLVCR1 [direct assay: PMID 38693265]
   ethanolaminium(1+) (located in extracellular region) => ethanolaminium(1+) (located in cytoplasm) [PMID 38693265]
   occurs in: plasma membrane [PMID 37100056]
   part of: phospholipid biosynthetic process [PMID 38693265]

Gene products: ETNK1, FLVCR1, PCYT2, SELENOI